Pathway figure: Serine/glycine biosynthesis pathway activation in tumor treatment resistance
Paper: Linking Serine/Glycine Metabolism to Radiotherapy Resistance. Anaís Sánchez-Castillo, et al. Cancers (Basel). 2021 Mar;13(6):1191. PMC8002185, Figure 3
Candidate Homo sapiens genes, from OCR of the figure and alias matching: EGFR, KRAS, BRAF, PHGDH, ATF4, PSAT1, MYC, PSPH, SHMT2, SHMT1

Caption: Serine/glycine biosynthesis pathway activation in tumor treatment resistance. The response to targeted therapies in tumors with abnormal activation of RAS–RAF–MEK–ERK pathway has been associated with increased expression of serine/glycine biosynthesis genes, which might be induced by oncogenic drivers such as EGFRL858R and KRASG12D via ATF4 and NFR2, respectively. In addition, serine/glycine biosynthesis pathway hyperactivation has been linked to the resistance to chemotherapeutic drugs, e.g., doxorubicin, carboplatin, pemetrexed, or 5-fluorouracil in breast, lung, and colorectal cancer (CRC), the proteasome inhibitor bortezomib in multiple myeloma, as well as HIF2α antagonists in renal cell carcinoma.
